12-Ethyl-8-propyl-3-vinylbacteriochlorophyllide d
KEGG compound C21428

## Properties
  Formula: C35H36MgN4O3
  Exact mass: 584.2638
  Mol weight: 584.99

## Reactions
  8,12-Diethyl-3-vinylbacteriochlorophyllide d + S-Adenosyl-L-methionine <=> 12-Ethyl-8-propyl-3-vinylbacteriochlorophyllide d + S-Adenosyl-L-homocysteine (R11508, EC 2.1.1.332)
  12-Ethyl-8-propyl-3-vinylbacteriochlorophyllide d + S-Adenosyl-L-methionine <=> 12-Ethyl-8-isobutyl-3-vinylbacteriochlorophyllide d + S-Adenosyl-L-homocysteine (R11509, EC 2.1.1.332)
  12-Ethyl-8-propyl-3-vinylbacteriochlorophyllide d + H2O <=> 12-Ethyl-8-propylbacteriochlorophyllide d (R11512, EC 4.2.1.169)

## Pathways
  Porphyrin metabolism (map00860)
  Biosynthesis of secondary metabolites (map01110)

## Cross-references
  PubChem: 329728051
